Cd2ap mouse PMID:15213232
Organism: Mus musculus
Type: Gene Ontology causal activity model
Gene products: Cd2ap

Activities:
1. activity of Cd2ap [direct assay: PMID 15213232]
   is causally upstream of or within kidney development [direct assay: PMID 15213232]
2. activity of Cd2ap [mutant phenotype: PMID 15213232]
   is causally upstream of or within male gonad development [mutant phenotype: PMID 15213232]
Other statements:
- Cd2ap
- kidney development
- molecular_function